# Galactose-3-O-sulfotransferase 4 (gene GAL3ST4, UniProt Q96RP7, HMDBP08842, locus 7q22.1); also called Beta-galactose-3-O-sulfotransferase 4, Gal-beta-1,3-GalNAc 3'-sulfotransferase, Gal3ST-4

Organism: Homo sapiens
EC: 2.8.2.-
Location: Golgi apparatus; Golgi stack membrane; Single-pass type II membrane protein (Probable)
General function: Involved in galactosylceramide sulfotransferase activity
Specific function: Catalyzes the transfer of sulfate to beta-1,3-linked galactose residues in O-linked glycoproteins. Good substrates include asialofetuin, Gal-beta-1,3-GalNAc and Gal-beta-1,3 (GlcNAc-beta-1,6)GalNAc
Domains: Gal-3-0_sulfotr (PF06990)

## Associated metabolites
Manganese

## Gene Ontology
Component: integral to membrane; intracellular membrane-bounded organelle; membrane-bounded organelle; organelle; cell part; membrane part; intrinsic to membrane; golgi apparatus
Function: galactose 3-o-sulfotransferase activity; galactosylceramide sulfotransferase activity; sulfotransferase activity; transferase activity, transferring sulfur-containing groups; catalytic activity; transferase activity
Process: metabolic process; biosynthetic process

## References
PMID 14702039, PMID 15489334, PMID 17974005, PMID 12690205, PMID 15498874, PMID 11333265